Possible Homo sapiens genes, matched automatically to the figure's text: LAG3, SCFV, APC, CD47, FAS

Caption: ACT combination therapy approaches. (A) ICP signaling pathways can be blocked by exogenous ICIs and endogenous ICI-like scFvs secreted by “armored” CAR-T cells. ICIs can also elevate the proportion of progenitor T cells in T cell clusters. (B) Methods to address antigenic heterogeneity include engineering tandem CAR-T cells carrying two types of CARs, and repeated adoptive transfers to further destroy tumor cells. NKG2D.ζ–NK cells function by eliminating MDSCs within the TME. (C) Radiotherapy induces tumor cell death and DNA damage, activates the APCs and cGAS-STING pathway, which mediates the production of IFN-I. Additionally, it increases the expression of the “don’t eat me” signals (CD47), MHC-I molecules, and death receptors (FAS and TRAIL-R2) on tumor surfaces. (D) Chemotherapy not only kills tumors but also depletes MDSCs and Treg cells, which release DAMPs after cell death. It also increases the levels of IL-7 and IL-15 favorable for transferred cells. Furthermore, chemical agent-based lymphodepletion reduces the survival pressure of transferred cells by eliminating the host’s innate lymphocytes, which compete for growth sources. (E) Different tumor vaccines can enhance the presentation of antigen to T cells, including whole-cell vaccines produced by culturing DCs with tumor antigens and mRNA encoding specific antigens. By loading oncolytic virus onto CAR-T cells, tumors release abundant antigens after being killed by the released oncolytic virus. (F) The traditional combined strategies of CAR-T cells and cytokines include co-infusion or culture of cells and cytokines. A novel approach involves engineering “armored” CAR-T cells to secrete cytokines or chemokines. Additionally, CAR-T cells can be modified to express inverted cytokine receptors (ICRs), which convert inhibitory signals into activating ones
Paper: Adoptive cell therapy for cancer: combination strategies and biomarkers. Shiyu Liu, et al. Front Immunol. 2025;16(NA). PMC12354659, F2
Pathway figure: ACT combination therapy approaches
